Curated chemical-gene interactions, Comparative Toxicogenomics Database
Organism: Rattus norvegicus

Interactions in context:
- the compound inhibits the reaction [IL1B protein results in increased abundance of Dinoprostone] (PMID 17077517)
- the compound inhibits the reaction [IL1B protein results in increased activity of PTGS2 protein] (PMID 17077517)
- the compound inhibits the reaction [IL1B protein results in increased expression of PTGS2 protein] (PMID 17077517)

Compound: 2-methoxycinnamaldehyde (MeSH C017910)
